Organism: Limosilactobacillus fermentum (Lactobacillus fermentum)

Member: Glucose-6-phosphate isomerase, gene pgi, UniProt Q83XM3, EC 5.3.1.9
  alpha-D-glucose 6-phosphate = beta-D-fructose 6-phosphate [RHEA:11816]
  Location: Cytoplasm
  Evidence for the pathway: by sequence model

Pathway: gluconeogenesis (carbohydrate biosynthesis) in Limosilactobacillus fermentum (Lactobacillus fermentum).
